MNXR206725: reaction in the MetaNetX namespace

Reaction: monodehydro-L-ascorbate radical (MNXM1106976) + 11,15-cyclo-12,14-cycloperoxy-8-hydroperoxy-5Z,9E-eicosadienoic (MNXM1560412) = 12-HpETE (MNXM1559469) + L-ascorbate (MNXM727871) + O2 (MNXM735438)
Not balanced or not checked.

The same reaction in each source database:
- VMH RE3454C: O2 + L-ascorbate + 12-peroxy-5Z,8Z,10E,14Z-eicosatetraenoate => monodehydroascorbate(1-) + 11,15-cyclo-12,14-cycloperoxy-8-hydroperoxy-5Z,9E-eicosadienoic
